ammonia assimilation cycle III

Organism: Escherichia coli K-12 MG1655
Source: EcoCyc 27.1

Identifier: AMMASSIM-PWY
Synonyms: ammonia assimilation III; GS/GOGAT pathway
Pathway class: Ammonia Assimilation
Evidence: experimental

Summary:
Escherichia coli can synthesize L-glutamate from ammonia in two ways. In addition, if complex sources of nitrogen are available, other pathways become active and take over glutamate synthesis.

In the first pathway, L-glutamate is synthesized directly from ammonia, 2-oxoglutarate, and NADPH, as described in L-glutamate biosynthesis III.

The other pathway, which is described here, is a cyclic pathway, which consists of two steps.

In the first step L-glutamine is synthesized from ammonia and L-glutamate in an ATP-requiring reaction.

ammonium + L-glutamate + ATP => H+ + L-glutamine + ADP + phosphate (EC 6.3.1.2)

In the second step the amido group is transferred from L-glutamine to 2-oxoglutarate, yielding two molecules of L-glutamate.

H+ + L-glutamine + 2-oxoglutarate + NADPH => 2 L-glutamate + NADP+ (EC 1.4.1.13)

Because the first reaction utilizes one molecule of glutamate, while the second reaction yields two molecules of glutamate, these two reactions function as a cycle, each turn of which utilizes one molecule each of ammonia, ATP, NADPH, and 2-oxoglutarate, and produces one molecule of L-glutamate.

This pathway is active in energy-rich (glucose-containing), nitrogen-poor environments and is essential for nitrogen-limited growth and for steady-state growth with some sources of nitrogen.

Reactions in order:
1. ammonia + 2-oxoglutarate + NADPH + 2 H+ => L-glutamate + NADP+ + H2O (RXN-20084)
   part of the overall reaction H+ + L-glutamine + 2-oxoglutarate + NADPH => 2 L-glutamate + NADP+
   enzyme: L-glutamate:NADP+ oxidoreductase (transaminating), encoded by gltD (b3213) + gltB (b3212); cofactors: FAD, Fe2+; inhibited by D-aspartate, D-glutamate, L-methionine, L-aspartate, L-homoserine (competitive); Km L-glutamine 250 µM; evidence: experimental, PMID 4565085
   follows step 3
2. ammonium + L-glutamate + ATP => H+ + L-glutamine + ADP + phosphate (EC 6.3.1.2; GLUTAMINESYN-RXN)
   enzyme: glutamine synthetase, encoded by glnA (b3870); cofactors: Mn2+; inhibited by AMP, D,L-α-methylphosphinothricin (competitive), carbamoyl phosphate, 2-amino-4-[(phosphonomethyl)hydroxy-phosphinyl]butanoate, D,L-cyclohexanephosphinothricin (competitive), D,L- γ-hydroxyphosphinothricin (competitive), L-alanine (competitive), L-serine, glycine, L-tryptophan, CTP, γ-methylphosphinothricin (competitive), D-glucosamine-6-phosphate, L-methionine-D,L-sulphoximine (competitive), L-phophinothricin (competitive), L-histidine; Km ammonium 100 µM, ATP 0.6 µM, L-glutamate 50 µM, ATP 200 µM, L-glutamate 3300 µM, L-glutamate 70 µM, ATP 1.5 µM; kcat L-glutamate 2 /s, ATP 36 /s; evidence: experimental, PMID 1967948, 4860919, 6102984. Note: Although this reaction can be reconstituted with either Mg2+ or Mn2+, the presence of the manganese ion in the actual protein suggests that Mn2+ is the in vivo cofactor [PMID 8153, 4860919, 28753, 27502, 27503, 6145412, 235974]. The pH optimum differs depending on the adenylylation state of the enzyme, shifting from pH 8 to pH 6.5 with increasing adenylylation [PMID 15996098].  The reverse reaction can be carried out only by unadenylated GlnA, and proceeds at 2% of the rate of the forward reaction [PMID 6107298].  Glutamine synthetase is effectively unable to use R-glutamate instead of L-glutamate, unlike many archaeal glutamine synthetases [PMID 11571143].
3. L-glutamine + H2O => L-glutamate + ammonia + H+ (EC 3.5.1.38, 3.5.1.2; GLUTAMIN-RXN)
   enzyme: glutaminase, encoded by glsA (b0485); inhibited by phosphate, Mg2+, ampicillin (competitive), Mn2+; Km L-glutamine 7300 µM; kcat L-glutamine 91.4 /s; evidence: computational, experimental, PMID 12952533, 18459799, 23337585. Note: The enzyme retains a low level of β-lactamase activity and is inhibited by ampicillin [PMID 18459799].  In contrast to results reported in [PMID 18459799] (optimum pH between 7.5 and 8), [PMID 23337585] reported a pH optimum of 4.0 for glutaminase A.
   enzyme: glutaminase, encoded by glsB (b1524); inhibited by phosphate, Mg2+, Mn2+; Km L-glutamine 30600 µM; kcat L-glutamine 101 /s; evidence: computational, experimental, PMID 12952533, 18459799, 23337585
   enzyme: glutaminase, encoded by asnB (b0674); Km L-glutamine 1700 µM; kcat L-glutamine 1 /s; evidence: experimental, PMID 7929415. Note: In the absence of aspartate and ATP, AsnB can function as a glutaminase [PMID 7929415].

Genes (16): gltD, gltB, glnA, glsA, glsB, asnB, pyrG, guaA, hisF, hisH, pabA, pabB, trpD, trpE, carA, carB
